# FGL2
Organism: Homo sapiens
Protein name: Fibroleukin

Receptors in cell-cell communication lists:
- FCGR2B (Low affinity immunoglobulin gamma Fc region receptor II-b): listed by ConnectomeDB2025; PMID 38902261